METTL13 (methyltransferase like 13)
Signalling relations curated in SPIKE. Organism: Homo sapiens.

Interacts with: MYC (IP) [PMID 17353931]